AL-37350A
Type: synthetic organic

Targets:
1. 5-HT2A receptor [HTR2A] (agonist, full agonist; pKi 8.7; human; PMID 12954071)
2. 5-HT2B receptor [HTR2B] (agonist, full agonist; pKi 8.3; human; PMID 12954071)
3. 5-HT2C receptor [HTR2C] (agonist, full agonist; pKi 8.5; human; PMID 12954071)